MNXR149191: spermidine:eIF5A-lysine 4-aminobutyltransferase (propane-1,3-diamine-forming)

Reaction: spermidine (MNXM124) + [eIF5A-precursor]-lysine (MNXM17467) = H(+) (MNXM1) + propane-1,3-diamine (MNXM350) + [eIF5A-precursor]-deoxyhypusine (MNXM726755)
Mass and charge balanced.
Compounds:
- spermidine (MNXM124; chebi:57834), C7H22N3, charge 3, SMILES [NH3+]CCCC[NH2+]CCC[NH3+]
- [eIF5A-precursor]-lysine (MNXM17467; keggC:C07281), C7H13N3O2*2, charge 0, SMILES [*]NC(=O)[C@H](CCCCN)NC([*])=O
- H(+) (MNXM1; mnx:PROTON), H, charge 1, SMILES [H+]
- propane-1,3-diamine (MNXM350; chebi:57484), C3H12N2, charge 2, SMILES [NH3+]CCC[NH3+]
- [eIF5A-precursor]-deoxyhypusine (MNXM726755; keggC:C07282), C11H22N4O2*2, charge 0, SMILES [*]NC(=O)[C@H](CCCCNCCCCN)NC([*])=O
EC numbers: 2.5.1.46 (deoxyhypusine synthase)

The same reaction in each source database:
- KEGG R05329 (spermidine:eIF5A-lysine 4-aminobutyltransferase (propane-1,3-diamine-forming)): [eIF5A-precursor]-lysine + Spermidine <=> [eIF5A-precursor]-deoxyhypusine + 1,3-Diaminopropane
- ModelSEED rxn06900 (Spermidine:eIF5A-lysine 4-aminobutyltransferase (propane-1,3-diamine-forming); (propane-1,3-diamine-forming); R05329; Spermidine:eIF5A-lysine 4-aminobutyltransferase): Spermidine + [enzyme]-lysine = 1,3-Propanediamine + [eIF5A-precursor]-deoxyhypusine
